Automatic matches of the figure's words to Homo sapiens gene names (unchecked): TLR4, CD14, MYD88

Caption: Schematic model of morphine-3-glucuronide (M3G) promoting non-small cell lung cancer (NSCLC) immune escape via toll-like receptor 4 (TLR4) and programmed death ligand 1 (PD-L1). The combination of M3G and TLR4 activates the PI3K pathway and induces the upregulation of PD-L1 in NSCLC cells. This will further increase the expression level of TIM-3, reduce the release of IFN-γ, and damage the cytotoxicity of CD8+ T cells, leading to immune escape of the NSCLC cells.
Paper: Morphine-3-glucuronide upregulates PD-L1 expression via TLR4 and promotes the immune escape of non-small cell lung cancer. Kaiyuan Wang, et al. Cancer Biol Med. 2021 Feb 15;18(1):155-171. PMC7877184, F8
Pathway figure: Morphine-3-glucuronide (M3G) promoting non-small cell lung cancer (NSCLC) immune escape via toll-like receptor 4 (TLR4) and programmed death ligand 1 (PD-L1)
